Immune-complex deposition pathway
Hepatitis E virus and renal injury: A review of pathogenesis, pathology, and clinical management. Jie Shen, et al. Infect Med (Beijing). 2026 Jun;5(2). PMC13195774, F1

Immune-complex deposition pathway. Rather than direct renal replication, circulating HEV ORF2 antigen can form immune complexes with anti-HEV IgG and C3, leading to diffuse IC deposition in the glomeruli. Alternatively, C1q may form immune complexes with anti-HEV IgG/IgM and C3, resulting in granular deposition in the glomerular capillary loops. HEV infection may lead to MPGN and cryoglobulinemia via immune complex formation. Renal injury severity depends on viral virulence and host status. Created in BioRender. shen, J. (2026) https://BioRender.com/zwczyig.Abbreviations: HEV, hepatitis E virus; ORF2, open reading frame 2; IC, immune-complex; MPGN, membranoproliferative glomerulonephritis
